Organism: Mus musculus
Source: miRTarBase
Content: experimentally tested microRNA to target interactions; genes are those of the organism named

Repressed targets with strong evidence (6):
- Adcy9 (adenylate cyclase 9): Luciferase reporter assay, qRT-PCR, Western blot; PMID 19098714
- Bmal1 (basic helix-loop-helix ARNT like 1): Luciferase reporter assay (site acacuacauguugcuuugg); Luciferase reporter assay, Western blot, qRT-PCR; PMID 22958478, 23755214
- Foxp3 (forkhead box P3): Luciferase reporter assay, Western blotting, qRT-PCR, Immunofluorescence (site GGUACCCGAGACCCUCCGUAAUCCU); PMID 38741041
- Hmgb1 (high mobility group box 1): Luciferase reporter assay, qRT-PCR, Western blot (site UUUUGUAUAGUUAACACACUACC, UUUUGUAUAGUUAACACGGGACC); Luciferase reporter assay, Western blotting, qRT-PCR; PMID 28025989, 33628189
- Il6st (interleukin 6 signal transducer): Flow, Immunoblot, Luciferase reporter assay, qRT-PCR; PMID 23809164
- Irak1 (interleukin-1 receptor-associated kinase 1): Luciferase reporter assay, Western blot (site UUUGAGUCAUGAGUCACACUACA, CATGAGTCTCTATGTA); PMID 24053976

Weak evidence from HITS-CLIP, PMID 19536157 (1):
- Shc4 (SHC (Src homology 2 domain containing) family, member 4)

Weak evidence from HITS-CLIP, PMID 21258322 (5):
- Olr1 (oxidized low density lipoprotein (lectin-like) receptor 1)
- Akr1d1 (aldo-keto reductase family 1, member D1)
- Sema6a (sema domain, transmembrane domain (TM), and cytoplasmic domain, (semaphorin) 6A)
- Homez (homeodomain leucine zipper-encoding gene)
- Zfp949 (zinc finger protein 949)

Weak evidence from HITS-CLIP, PMID 23142080 (3):
Lnpk, Smarca2, Egfl6

Weak evidence from HITS-CLIP, PMID 23597149 (2):
Rimoc1, Cd2ap

microRNA: mmu-miR-142a-3p
